TIMP2: pathway-derived functional interactions
Reactome functional interaction network. Organism: Homo sapiens.

- TIMP2 inhibits (-) [inhibition] TGFBR3.
- TIMP2 inhibits (-) and is acted on by [activation, catalysis, inhibition, same complex, shared input] MMP14.
- TIMP2 is acted on by [expression control] CEBPA, EGR1, ETV4, JUN, SP1, SP3, TFAP2A.
- TIMP2 is functionally linked, without direction, to [same complex, shared input] MMP2.
- TIMP2 is functionally linked, without direction, to [same reaction] TIMP1.
- TIMP2 is inhibited by (-) [inhibition] RECK, SPOCK3.